BICDL1
Organism: Homo sapiens
Identifier: Q6ZP65
Protein name: BICD family-like cargo adapter 1

Regulation collected from pathway and interaction resources:
FOXP3 (Forkhead box protein P3) regulates transcription of BICDL1 [HTRIdb; PMID 20554955]

Intercellular roles and location: intracellular